MNXR161711: Phospholipid: diacylglycerol acyltransferase (14:0/20:5(5Z,8Z,11Z,14Z,17Z)/16:0)

Reaction: 1,2-Diacyl-sn-glycerol(14:0/20:5(5Z,8Z,11Z,14Z,17Z)) + Phosphatidylcholine(18:0/16:0) = 1-18:0-2-lysophosphatidylcholine + Triacylglycerol (14:0/20:5(5Z,8Z,11Z,14Z,17Z)/16:0)
Not balanced or not checked.
Compounds:
- 1,2-Diacyl-sn-glycerol(14:0/20:5(5Z,8Z,11Z,14Z,17Z)) (MNXM1091508; biggM:12dgr140205n3)
- Phosphatidylcholine(18:0/16:0) (MNXM1093749; biggM:pc180160)
- 1-18:0-2-lysophosphatidylcholine (MNXM1091651; biggM:1agpc180)
- Triacylglycerol (14:0/20:5(5Z,8Z,11Z,14Z,17Z)/16:0) (MNXM1094163; biggM:tag140205n3160)

The same reaction in each source database:
- BiGG PLDAGAT_MYRS_EPA_PALM_PC_4_c (Phospholipid: diacylglycerol acyltransferase (14:0/20:5(5Z,8Z,11Z,14Z,17Z)/16:0)): 1-18:0-2-lysophosphatidylcholine + Triacylglycerol (14:0/20:5(5Z,8Z,11Z,14Z,17Z)/16:0) = 1,2-Diacyl-sn-glycerol(14:0/20:5(5Z,8Z,11Z,14Z,17Z)) + Phosphatidylcholine(18:0/16:0)
